Stearoyllipoteichoic acid (n=24), linked, glucose substituted (cpd15757) in ModelSEED biochemistry

formula C267H480O255P24, charge -24, mass 8508.0

Formed in:
- 24 UDP-glucose + Stearoyllipoteichoic acid (n=24), linked, unsubstituted <=> 24 UDP + 24 H+ + Stearoyllipoteichoic acid (n=24), linked, glucose substituted (rxn10300, EC 2.4.1.52)
Consumed in:
- 0.004866 Palmitoyllipoteichoic acid (n=24), linked, unsubstituted + 0.001122 Myristoyllipoteichoic acid (n=24), linked, unsubstituted + 0.001761 Stearoyllipoteichoic acid (n=24), linked, unsubstituted + 0.003687 Isoheptadecanoyllipoteichoic acid (n=24), linked, unsubstituted + 0.008667 Anteisoheptadecanoyllipoteichoic acid (n=24), linked, unsubstituted + 0.0005365 Isotetradecanoyllipoteichoic acid (n=24), linked, unsubstituted + 0.009356 Isopentadecanoyllipoteichoic acid (n=24), linked, unsubstituted + 0.01585 Anteisopentadecanoyllipoteichoic acid (n=24), linked, unsubstituted + 0.002264 Isohexadecanoyllipoteichoic acid (n=24), linked, unsubstituted + 0.002269 Palmitoyllipoteichoic acid (n=24), linked, glucose substituted + 0.0005201 Myristoyllipoteichoic acid (n=24), linked, glucose substituted + 0.0008257 Stearoyllipoteichoic acid (n=24), linked, glucose substituted + 0.001724 Isoheptadecanoyllipoteichoic acid (n=24), linked, glucose substituted + 0.004053 Anteisoheptadecanoyllipoteichoic acid (n=24), linked, glucose substituted + 0.0002488 Isotetradecanoyllipoteichoic acid (n=24), linked, glucose substituted + 0.00435 Isopentadecanoyllipoteichoic acid (n=24), linked, glucose substituted + 0.00737 Anteisopentadecanoyllipoteichoic acid (n=24), linked, glucose substituted + 0.001056 Isohexadecanoyllipoteichoic acid (n=24), linked, glucose substituted + 0.002032 Palmitoyllipoteichoic acid (n=24), linked, N-acetyl-D-glucosamine + 0.0004655 Myristoyllipoteichoic acid (n=24), linked, N-acetyl-D-glucosamine + 0.0007401 Stearoyllipoteichoic acid (n=24), linked, N-acetyl-D-glucosamine + 0.001545 Isoheptadecanoyllipoteichoic acid (n=24), linked, N-acetyl-D-glucosamine + 0.003631 Anteisoheptadecanoyllipoteichoic acid (n=24), linked, N-acetyl-D-glucosamine + 0.0002227 Isotetradecanoyllipoteichoic acid (n=24), linked, N-acetyl-D-glucosamine + 0.003895 Isopentadecanoyllipoteichoic acid (n=24), linked, N-acetyl-D-glucosamine + 0.006599 Anteisopentadecanoyllipoteichoic acid (n=24), linked, N-acetyl-D-glucosamine + 0.0009457 Isohexadecanoyllipoteichoic acid (n=24), linked, N-acetyl-D-glucosamine + 0.006441 Palmitoyllipoteichoic acid (n=24), linked, D-alanine substituted + 0.00148 Myristoyllipoteichoic acid (n=24), linked, D-alanine substituted + 0.002339 Stearoyllipoteichoic acid (n=24), linked, D-alanine substituted + 0.004889 Isoheptadecanoyllipoteichoic acid (n=24), linked, D-alanine substituted + 0.01149 Anteisoheptadecanoyllipoteichoic acid (n=24), linked, D-alanine substituted + 0.0007078 Isotetradecanoyllipoteichoic acid (n=24), linked, D-alanine substituted + 0.01236 Isopentadecanoyllipoteichoic acid (n=24), linked, D-alanine substituted + 0.02094 Anteisopentadecanoyllipoteichoic acid (n=24), linked, D-alanine substituted + 0.002997 Isohexadecanoyllipoteichoic acid (n=24), linked, D-alanine substituted <=> Lipoteichoic acid content (rxn10200)
- 3.94e-05 Palmitoyllipoteichoic acid (n=24), linked, glucose substituted + 3.97e-05 Myristoyllipoteichoic acid (n=24), linked, glucose substituted + 3.92e-05 Stearoyllipoteichoic acid (n=24), linked, glucose substituted <=> Unbranched, glucose lipoteichoic acid (rxn12474)